Organism: Saccharomyces cerevisiae S288C
Source: CYC2008 curated catalogue

Subunits:
MAK10
MAK3
MAK31

Method: Affinity Capture-MS
References: PMID 10504710

Complex: NatC complex